# 5-butyl-methyl immidazole carboxylate 30
Type: synthetic organic

Targets:
AT1 receptor [AGTR1] (antagonist; pIC50 8.5; human; PMID 22889560)
AT1 receptor [AGTR1] (antagonist; pA2 7.8; human; PMID 22889560)